# EGLN2 (egl-9 family hypoxia inducible factor 2)

Organism: Homo sapiens
Source: PhosphoSitePlus regulatory sites

Modified sites with a known effect (5):
- S130 phosphorylation: EDGGDAPsPSKRPWA | function: molecular association, regulation | process: cell cycle regulation | protein binding: HIF1A (disrupted) | PMID 26644182
- S132 phosphorylation: GGDAPSPsKRPWARQ | function: enzymatic activity, inhibited | PMID 18710826
- S234 phosphorylation: QRAIPPRsIRGDQIA | function: enzymatic activity, inhibited | PMID 18710826
- S401 phosphorylation: KGVQVPVsQPPTPT_ | function: protein degradation; molecular association, regulation; ubiquitination | protein binding: FBXW7 (induced) | PMID 28036276
- T405 phosphorylation: VPVSQPPtPT_____ | function: protein degradation; molecular association, regulation; ubiquitination | protein binding: FBXW7 (induced) | PMID 28036276

Protein type: EC 1.14.11.29; Oxidoreductase
UniProt: Q96KS0
